Regulon: TPP regulon
Species: Desulfovibrio vulgaris Hildenborough
Database: RegPrecise 3
Biological process: Thiamine biosynthesis
Effector: Thiamine pyrophosphate
Regulator family: RF00059
Regulog: TPP - Desulfovibrionales
Regulator type: RNA regulatory element
Size: 5 genes in 1 operons
Method: comparative genomics reconstruction; positions are relative to the first gene's start codon

Regulated operons:
Operon thiS-thiG-thiH-thiF-thiE
  Element: TTCAGTCAGCTAGGG... at -423 (score 65.5); CGACCGGAGCTAGGG... at -257 (score 55.6)
  thiS (DVU2095): Sulfur carrier protein ThiS
  thiG (DVU2094): Thiazole synthase
  thiH (DVU2093): 2-iminoacetate synthase (EC 1.3.99.n2)
  thiF (DVU2092): Sulfur carrier protein adenylyltransferase ThiF
  thiE (DVU2091): Thiamin-phosphate pyrophosphorylase (EC 2.5.1.3)
